A KEGG ortholog group

Functional classification:
- KEGG Orthology (KO) > Not Included in Pathway or Brite > Unclassified: metabolism > Enzymes with EC numbers
- Enzymes > 1. Oxidoreductases > 1.14  Acting on paired donors, with incorporation or reduction of molecular oxygen > 1.14.15  With reduced iron-sulfur protein as one donor, and incorporation of one atom of oxygen into the other donor > 1.14.15.38  N,N-dimethyl phenylurea N-demethylase

Name of this ortholog: N,N-dimethyl phenylurea N-demethylase beta subunit
KEGG ortholog K24703
Symbol: pdmB
EC: 1.14.15.38

Cross-references:
- COG: COG5517

References:
- Gu T et al. The novel bacterial N-demethylase PdmAB is responsible for the initial step of N,N-dimethyl-substituted phenylurea herbicide degradation. Appl Environ Microbiol 79:7846-56 (2013) doi:10.1128/AEM.02478-13
